Reaction: H2O + 3'-L-Isoleucyl-floxuridine <-> L-Isoleucine + 5-Fluorodeoxyuridine (SABIO-RK)

Sus scrofa: carboxylesterase (EC 3.1.1.1), Q29550. Source: Nucleoside ester prodrug substrate specificity of liver carboxylesterase (PMID 16223870).
  - H2O + 3'-L-Isoleucyl-floxuridine => 5-Fluorodeoxyuridine + L-Isoleucine; tissue liver; pH 7.4, 37 °C; concentration(3'-L-Isoleucyl-floxuridine) 7.8e-05 to 0.005 M, concentration(unknown compound) 0.044 mg/ml, kcat 0.055 ± 0.001667 s^-1, Km(3'-L-Isoleucyl-floxuridine) 0.00111 ± 0.00014 M, kcat/Km(3'-L-Isoleucyl-floxuridine) 50 M^-1 s^-1, Vmax 2.667e-06 ± 1.667e-07 mol s^-1 g^-1